Organism: Homo sapiens
Source: UniProt tissue, tissue

Members (13):
- AKAP13, AKIP1, ARFGEF3, BANP, BEX2, DSE, FOXR2, HIPK1, POTEF, SECTM1, SRRM3, STARD13, WWC1

Category: Breast cancer cell lines